Pathway: lipopolysaccharide biosynthesis
Organism: Azotobacter vinelandii (strain DJ / ATCC BAA-1303)

Class: Bacterial outer membrane biogenesis

Member: 2-dehydro-3-deoxyphosphooctonate aldolase, gene kdsA (Avin_38800), UniProt C1DSS7, EC 2.5.1.55
  D-arabinose 5-phosphate + phosphoenolpyruvate + H2O = 3-deoxy-alpha-D-manno-2-octulosonate-8-phosphate + phosphate [RHEA:14053]
  Location: Cytoplasm
  Evidence for the pathway: by sequence model
